(2R)-2-O-beta-D-glucopyranosyl-2H-1,4-benzoxazin-3(4H)-one
Azumapecten farreri, Comparative Toxicogenomics Database, MeSH C533011

Effects on cell and tissue processes:
- [sodium arsenite affects glycoside metabolic process] which results in increased abundance of (2R)-2-O-beta-D-glucopyranosyl-2H-1,4-benzoxazin-3(4H)-one, in Gills (PMID 36459772)
